MNXR165981: RXN-8448.c

Reaction: S-adenosyl-L-homocysteine (MNXM1102167) + H(+) (MNXM1) + a 5-methoxyfurocoumarin (MNXM739493) = S-adenosyl-L-methionine (MNXM1363767) + a 5-hydroxyfurocoumarin (MNXM739489)
Mass and charge balanced.
Compounds:
- S-adenosyl-L-homocysteine (MNXM1102167; chebi:57856), C14H20N6O5S, charge 0, SMILES NC1=NC=NC2=C1N=CN2[C@@H]1O[C@H](CSCC[C@H]([NH3+])C(=O)[O-])[C@@H](O)[C@H]1O
- H(+) (MNXM1; mnx:PROTON), H, charge 1, SMILES [H+]
- a 5-methoxyfurocoumarin (MNXM739493; chebi:52061), C12H3O4*5, charge 0, SMILES [*]C1=C([*])C2=C(OC)C3=C(OC(=O)C([*])=C3[*])C([*])=C2O1
- S-adenosyl-L-methionine (MNXM1363767; chebi:59789), C15H23N6O5S, charge 1, SMILES C[S+](CC[C@H]([NH3+])C(=O)[O-])C[C@H]1O[C@@H](N2C=NC3=C2N=CN=C3N)[C@H](O)[C@@H]1O
- a 5-hydroxyfurocoumarin (MNXM739489; chebi:52058), C11HO4*5, charge 0, SMILES [*]C1=C([*])C2=C(O)C3=C(OC(=O)C([*])=C3[*])C([*])=C2O1
EC numbers: 2.1.1.69 (5-hydroxyfuranocoumarin 5-O-methyltransferase)

The same reaction in each source database:
- Rhea 18861: a 5-hydroxyfurocoumarin + S-adenosyl-L-methionine = a 5-methoxyfurocoumarin + S-adenosyl-L-homocysteine + H(+)
- ModelSEED rxn24930 (RXN-8448.c): S-Adenosyl-L-methionine + 5-Hydroxyfurocoumarins = S-Adenosyl-homocysteine + H+ + 5-Methoxyfurocoumarins
